Automatic matches of the figure's words to Homo sapiens gene names (unchecked): IL18, IL1B, ATP8A2, TNF, CTSA, CTSB, CTSC, CTSD, CTSE, CTSF, CTSG, CTSH, CTSK, CTSL, CTSO, CTSS, CTSV, CTSW, CTSZ, STS, PYCARD

Caption: Two types of signals are required for inflammasome activation and production of mature IL-1β and IL-18. Signal-1: This results in the production of pro-IL-1β and pro-IL-18 through interaction of various DAMPs/PAMPs and cytokines like TNF-α with TLRs and TNFR. Signal-2: This leads to inflammasome activation through multiple signaling pathways. MSU and other crystals result in the formation of phagolysosomes. Another pathway of inflammasome activation is via activation of the P2X7 receptor. The activation of inflammasome results in the cleavage and activation of the proteases caspase-1 which subsequently cleaves pro-IL-1β and pro-IL-18 to mature IL-1β and IL-18 that are secreted out of the cell. ASC, apoptosis-associated speck-like protein containing a CARD; ATP, adenosine triphosphate; DAMPs, disease associated molecular patterns; IL-1β, interleukin-1beta; IL-18, interleukin-18; MSU, monosodium urate; PAMPs, pathogen associated molecular patterns; ROS, reactive oxygen species; TLRs, toll like receptors; TNF-α, tumor necrosis factor-alpha; TNFR, tumor necrosis factor receptor.
Paper: Therapeutic strategies in inflammasome mediated diseases of the liver. Rafaz Hoque, et al. J Hepatol. ;58(5):1047-1052. PMC4113326, F1
Pathway figure: Therapeutic strategies in inflammasome mediated diseases of the liver
